EC 1.1.1.15: D-iditol 2-dehydrogenase

Reaction catalysed:
- D-iditol + NAD(+) = keto-D-sorbose + NADH + H(+)
Comments:
- Also converts xylitol into L-xylulose and L-glucitol into L-fructose.
Class: Oxidoreductases (EC 1.-.-.-) > Acting on the CH-OH group of donors (EC 1.1.-.-) > With NAD(+) or NADP(+) as acceptor (EC 1.1.1.-)
Rhea reactions: D-iditol + NAD(+) = keto-D-sorbose + NADH + H(+) (RHEA:12725); xylitol + NAD(+) = L-xylulose + NADH + H(+) (RHEA:68100); L-glucitol + NAD(+) = keto-L-fructose + NADH + H(+) (RHEA:68108)

Swiss-Prot proteins (1 in 1 organisms):
- Ambrosiozyma monospora (Yeast) (Endomycopsis monosporus): ALX1 (Q70FD1)
